ESR1-SETD7 complex
Homo sapiens, CORUM

Results suggest that SETD7 regulates estrogen receptor alpha (ESR1) by methylating K302 and that the attenuated transcriptional response to estradiol (E2) in the absence of SETD7 results from destabilization of ESR1 protein and reduced occupancy of ESR1 at its target genes.

Synonyms: ESR1-SET7 complex
Functions: nucleus; response to estradiol; cellular response to hormone stimulus; positive regulation of DNA-templated transcription
Drugs: Using luciferase reporter gene experiments in MCF-7 cells, it was shown that estradiol (E2) increases the activity of the ESR1-SETD7 complex (PMID: 18471979).
Cell line: MCF-7 cells
Purification: coimmunoprecipitation; chromatin immunoprecipitation assay
Reference: PMID 18471979

Subunits (2):
- ESR1 (estrogen receptor 1): Estrogen receptor
- SETD7 (SET domain containing 7, histone lysine methyltransferase): Histone-lysine N-methyltransferase SETD7
